ATP:propanoate adenylyltransferase
KEGG reaction R01354

## Equation
ATP + Propanoate <=> Diphosphate + Propionyladenylate

## Compounds
ATP (C00002, C10H16N5O13P3)
Diphosphate (C00013, H4P2O7)
Propanoate (C00163, C3H6O2)
Propionyladenylate (C05983, C13H18N5O8P)

## Substrate-product pairs
Propanoate / Propionyladenylate (RC00043)

## Pathways
Propanoate metabolism (map00640)

## Enzymes
acetate---CoA ligase (EC 6.2.1.1)
propionate---CoA ligase (EC 6.2.1.17)

## Orthologs
acetyl-CoA synthetase (ACSS1_2, acs, K01895): human ACSS2, ACSS1; budding yeast ACS1, ACS2; Arabidopsis ACS; E. coli acs
propionyl-CoA synthetase (ACSS3, prpE, K01908): human ACSS3; E. coli prpE

## Comment
the first step of two-step reaction (see R00925, R01354+R00926)
subsequently R00926
